tri-acyl trehalose (cpd16052) in ModelSEED biochemistry

formula C75H142O14, charge 0, mass 1266.0

BiGG triat

Formed in:
- TRHL + 2 ocdca + tri-methyl lignoceric acid <=> 3 H2O + tri-acyl trehalose (rxn10680)
- 3 H+ + TRHL + 2 ocdca + tri-methyl-lignoceric-acid-TB <=> 3 H2O + tri-acyl trehalose (rxn13559)